A KEGG ortholog group

Reactions catalysed:
* Ethylbenzene + Oxygen + NADH + H+ <=> cis-1,2-Dihydro-3-ethylcatechol + NAD+ (R05440)

Pathways:
* Ethylbenzene degradation (map00642)
* Metabolic pathways (map01100)
* Microbial metabolism in diverse environments (map01120)
* Degradation of aromatic compounds (map01220)

Functional classification:
* Dioxygenases [br01602.html] > Dioxygenases in aromatic ring cleavage

The ortholog described above: ethylbenzene dioxygenase subunit alpha
KEGG ortholog K14748
Symbol: etbAa
EC: 1.14.12.-

Cross-references:
* GO: 0018614

References:
* Robrock KR et al. Biphenyl and ethylbenzene dioxygenases of Rhodococcus jostii RHA1 transform PBDEs. Biotechnol Bioeng 108:313-21 (2011) doi:10.1002/bit.22952
* Goncalves ER et al. Transcriptomic assessment of isozymes in the biphenyl pathway of Rhodococcus sp. strain RHA1. Appl Environ Microbiol 72:6183-93 (2006) doi:10.1128/AEM.00947-06
* Iwasaki T et al. Multiple-subunit genes of the aromatic-ring-hydroxylating dioxygenase play an active role in biphenyl and polychlorinated biphenyl degradation in Rhodococcus sp. strain RHA1. Appl Environ Microbiol 72:5396-402 (2006) doi:10.1128/AEM.00298-06
